Macrophage Immunometabolism: A New Approach to Fight Infections
Modulation of Macrophage Immunometabolism: A New Approach to Fight Infections. Thierry Gauthier, et al. Front Immunol. 2022;13:780839. PMC8825490, F2

Phenotypic characteristics of pro- versus anti-inflammatory macrophages. Pro-inflammatory stimuli (like TLR ligands or pro-inflammatory cytokines) will generate a pro-inflammatory response in macrophages, notably characterized by the production of pro-inflammatory cytokines, the expression of co-stimulatory molecules and a Th1 response. On the other hand, anti-inflammatory stimuli (like IL4, IL13 or IL10) will promote a pro-repair phenotype in macrophages notably caracterized by the production of anti-inflammatory and pro-resolutive factors and the generation of a Th2 response. In the context of infection, the generation of pro-inflammatory macrophages will promote their killing activity but microbes will try to promote the generation of anti-inflammatory phenotype to escape these responses. Anti-inflammatory macrophages, while promoting infections in general, will have a strong anti-helminth effect. Metabolically, the pro-inflammatory macrophages use glycolysis and PPP to produce energy and have a broken TCA cycle. Instead, anti-inflammatory macrophages use the FAO and OXPHOS to provide cellular energy. FAO, Fatty acid oxidation; IFN, Interferon; IL, Interleukin; LPS, Lipopolysaccharide; OXPHOS, Oxidative phosphorylation; NO, Nitric oxide; PPP, Pentose phosphate pathway; TCA, Tricarboxylic acid; Th, T helper; TLR, Toll like receptor; TNFα, Tumor necrosis factor alpha.

Automatic matches of the figure's words to Homo sapiens gene names (unchecked): IRF6, TLR1, TLR2, TLR3, TLR4, TLR5, TLR6, TLR7, TLR8, TLR9, TLR10, TNF, NELFCD, IL4, IL10, IL13
